Phospholipid Biosynthesis in Saccharomyces cerevisiae
Subsystem of Szappanos2011_GeneticInteractionNetwork_YeastMetabolism (BioModels MODEL1107190000), a genome-scale metabolic model of Saccharomyces cerevisiae. It holds 44 reactions and 39 genes.

- ATP + Choline -> ADP + Choline phosphate + H in the cytosol. Choline kinase (EC 2.7.1.32), encoded by CKI1.
- Choline phosphate + CTP + H -> CDPcholine + Diphosphate in the cytosol. choline phosphate cytididyltransferase (EC 2.7.7.15), encoded by PCT1.
- 0.01 1 2 Diacylglycerol yeast specific + CDPcholine -> CMP + H + 0.01 Phosphatidylcholine yeast specific in the cytosol. diacylglycerol cholinephosphotransferase yeast specific (EC 2.7.8.2), encoded by CPT1 or EPT1.
- CTP + H + 0.01 Phosphatidate yeast specific <-> 0.01 CDPdiacylglycerol yeast specific + Diphosphate in the mitochondria. CDP Diacylglycerol synthetase yeast specific mitochondrial (EC 2.7.7.41), encoded by CDS1.
- 0.01 CDPdiacylglycerol yeast specific + Glycerol 3 phosphate <-> CMP + H + 0.01 Phosphatidylglycerophosphate yeast specific in the mitochondria. CDP diacylglycerol serine O phosphatidyltransferae yeast specific mitochondrial (EC 2.7.8.8), encoded by PGS1.
- H2O + 0.01 Phosphatidylglycerophosphate yeast specific -> 0.01 Phosphatidylglycerol yeast specific + Phosphate in the mitochondria. phosphatidylglycerol phosphate phosphatase A yeast specific mitochondrial (EC 3.1.3.27), no gene assigned.
- 0.01 CDPdiacylglycerol yeast specific + 0.01 Phosphatidylglycerol yeast specific -> 0.01 Cardiolipin yeast specific + CMP + H in the mitochondria. cardiolipin synthase yeast specific mitochondrial (EC 2.7.8.5), encoded by CRD1.
- 0.01 CDPdiacylglycerol yeast specific + L Serine <-> CMP + H + 0.01 phosphatidylserine yeast specific in the mitochondria. phosphatidylserine synthase yeast specific mitochondrial (EC 2.7.8.8), encoded by CHO1.
- H + 0.01 phosphatidylserine yeast specific -> CO2 + 0.01 phosphatidylethanolamine yeast specific in the mitochondria. phosphatidylserine decarboxylase yeast specific mitochondrial (EC 4.1.1.65), encoded by PSD1.
- ATP + Ethanolamine -> ADP + Ethanolamine phosphate + H in the cytosol. Ethanolamine kinase (EC 2.7.1.82), encoded by EKI1.
- CTP + Ethanolamine phosphate + H -> CDPethanolamine + Diphosphate in the cytosol. phosphoethanolamine cytidyltransferase (EC 2.7.7.14), encoded by ECT1.
- 0.01 1 2 Diacylglycerol yeast specific + CDPethanolamine <-> CMP + H + 0.01 phosphatidylethanolamine yeast specific in the cytosol. Ethanolaminephosphotransferase yeast specific (EC 2.7.8.1), encoded by EPT1.
- S Adenosyl L methionine + 0.01 phosphatidylethanolamine yeast specific -> S Adenosyl L homocysteine + H + 0.01 Phosphatidyl N methylethanolamine yeast specific in the cytosol. phosphatidylethanolamine N methyltransferase yeast specific (EC 2.1.1.17), encoded by CHO2.
- S Adenosyl L methionine + 0.01 Phosphatidyl N methylethanolamine yeast specific -> S Adenosyl L homocysteine + H + 0.01 Phosphatidyl N dimethylethanolamine in the cytosol. methylene fatty acyl phospholipid synthase yeast specific (EC 2.1.1.16), encoded by OPI3.
- S Adenosyl L methionine + 0.01 Phosphatidyl N dimethylethanolamine -> S Adenosyl L homocysteine + H + 0.01 Phosphatidylcholine yeast specific in the cytosol. Phosphatidyl N methylethanolamine N methyltransferase yeast specific (EC 2.1.1.16), encoded by OPI3.
- 0.02 Decanoyl CoA n C100CoA + 0.06 Dodecanoyl CoA n C120CoA + Glycerol 3 phosphate + 0.17 Hexadecenoyl CoA n C161CoA + 0.09 Octadecynoyl CoA n C182CoA + 0.24 Octadecenoyl CoA n C181CoA + 0.27 Palmitoyl CoA n C160CoA + 0.05 Stearoyl CoA n C180CoA + 0.1 Tetradecanoyl CoA n C140CoA -> 0.01 1 Acyl sn glycerol 3 phosphate + CoA in the cytosol. glycerol 3 phosphate acyltransferase glycerol 3 phosphate yeast specific, encoded by GPT2 or SCT1.
- 0.01 1 Acyl sn glycerol 3 phosphate + 0.02 Decanoyl CoA n C100CoA + 0.06 Dodecanoyl CoA n C120CoA + 0.17 Hexadecenoyl CoA n C161CoA + 0.09 Octadecynoyl CoA n C182CoA + 0.24 Octadecenoyl CoA n C181CoA + 0.27 Palmitoyl CoA n C160CoA + 0.05 Stearoyl CoA n C180CoA + 0.1 Tetradecanoyl CoA n C140CoA -> CoA + 0.01 Phosphatidate yeast specific in the cytosol. 1 Acyl glycerol 3 phosphate acyltransferase yeast specific (EC 2.3.1.51), encoded by SLC1.
- H2O + 0.01 Phosphatidate yeast specific -> 0.01 1 2 Diacylglycerol yeast specific + Phosphate in the cytosol. diacylglycerol pyrophosphate phosphatase yeast specific (EC 3.1.3.4), encoded by LPP1 or DPP1.
- CTP + H + 0.01 Phosphatidate yeast specific <-> 0.01 CDPdiacylglycerol yeast specific + Diphosphate in the cytosol. CDP Diacylglycerol synthetase yeast specific (EC 2.7.7.41), encoded by CDS1.
- 0.01 CDPdiacylglycerol yeast specific + myo Inositol -> CMP + H + 0.01 phosphatidyl 1D myo inositol yeast specific in the cytosol. phosphatidylinositol synthase yeast specific (EC 2.7.8.11), encoded by PIS1.
- ATP + 0.01 phosphatidyl 1D myo inositol yeast specific -> ADP + H + 0.01 phosphatidyl 1D myo 3 inositol yeast specific in the cytosol. 1 phosphatidylinositol 3 kinase yeast specific (EC 2.7.1.137), encoded by TOR2 or VPS34 or TOR1.
- ATP + 0.01 phosphatidyl 1D myo 3 inositol yeast specific -> ADP + H + 0.01 phosphatidyl 1D myo inositol 3 4 bisphosphate yeast specific in the cytosol. phosphatidylinositol 3 phosphate 4 kinase yeast specific, no gene assigned.
- ATP + 0.01 phosphatidyl 1D myo 3 inositol yeast specific -> ADP + H + 0.01 1 Phosphatidyl D myo inositol 3 5 bisphosphate yeast specific in the cytosol. phosphatidylinositol 3 phosphate 5 kinase yeast specfic, encoded by FAB1.
- H2O + 0.01 1 Phosphatidyl D myo inositol 3 5 bisphosphate yeast specific -> Phosphate + 0.01 phosphatidyl 1D myo 3 inositol yeast specific in the cytosol. 1 phosphatidylinositol 3 5 bisphosphate 5 phosphatase yeast specific, encoded by INP52 or INP53 or SAC1.
- ATP + 0.01 phosphatidyl 1D myo inositol yeast specific -> ADP + H + 0.01 phosphatidyl 1D myo 4 inositol yeast specific in the cytosol. phosphatidylinositol 4 kinase yeast specific (EC 2.7.1.67), encoded by PIK1 or STT4.
- ATP + 0.01 phosphatidyl 1D myo 4 inositol yeast specific -> ADP + H + 0.01 1 Phosphatidyl D myo inositol 4 5 bisphosphate yeast specific in the cytosol. phosphatidylinositol 4 phosphate 5 kinase yeast specfic (EC 2.7.1.68), encoded by MSS4.
- H2O + 0.01 1 Phosphatidyl D myo inositol 4 5 bisphosphate yeast specific -> Phosphate + 0.01 phosphatidyl 1D myo 4 inositol yeast specific in the cytosol. 1 phosphatidylinositol 4 5 bisphosphate 5 phosphatase yeast specific, encoded by INP52 or INP53 or INP54 or INP51.
- H2O + 0.01 1 Phosphatidyl D myo inositol 4 5 bisphosphate yeast specific -> 0.01 1 2 Diacylglycerol yeast specific + H + 1D myo Inositol 1 4 5 trisphosphate in the cytosol. 1 phosphatidylinositol 4 5 bisphosphate phosphodiesterase yeast specific (EC 3.1.4.11), encoded by PLC1.
- 0.01 CDPdiacylglycerol yeast specific + L Serine <-> CMP + H + 0.01 phosphatidylserine yeast specific in the cytosol. phosphatidylserine synthase yeast specific (EC 2.7.8.8), encoded by CHO1.
- ATP + 0.01 Phosphatidate yeast specific -> ADP + 0.01 diacylglycerol pyrophosphate yeast specific in the cytosol. phosphatidate kinase yeast specific, no gene assigned.
- 0.01 diacylglycerol pyrophosphate yeast specific + H2O -> H + 0.01 Phosphatidate yeast specific + Phosphate in the cytosol. lipid phosphate phosphatase yeast specific, encoded by DPP1 or LPP1.
- 0.02 Decanoyl CoA n C100CoA + 0.06 Dodecanoyl CoA n C120CoA + Dihydroxyacetone phosphate + 0.17 Hexadecenoyl CoA n C161CoA + 0.09 Octadecynoyl CoA n C182CoA + 0.24 Octadecenoyl CoA n C181CoA + 0.27 Palmitoyl CoA n C160CoA + 0.05 Stearoyl CoA n C180CoA + 0.1 Tetradecanoyl CoA n C140CoA -> 0.01 1 Acyl glycerone 3 phosphate yeast specific + CoA in the cytosol. glycerol 3 phosphate acyltransferase glycerone phosphate yeast specific, encoded by GPT2 or SCT1.
- 0.01 1 Acyl glycerone 3 phosphate yeast specific + H + Nicotinamide adenine dinucleotide phosphate reduced -> 0.01 1 Acyl sn glycerol 3 phosphate + NADP+ in the cytosol. acyldihydroxyacetonephosphate reductase yeast specific, encoded by AYR1.
- 0.01 1 Acyl sn glycerol 3 phosphocholine yeast specific + 0.02 Decanoyl CoA n C100CoA + 0.06 Dodecanoyl CoA n C120CoA + 0.17 Hexadecenoyl CoA n C161CoA + 0.09 Octadecynoyl CoA n C182CoA + 0.24 Octadecenoyl CoA n C181CoA + 0.27 Palmitoyl CoA n C160CoA + 0.05 Stearoyl CoA n C180CoA + 0.1 Tetradecanoyl CoA n C140CoA -> CoA + 0.01 Phosphatidylcholine yeast specific in the cytosol. Lyso phosphatidylcholine acyltransferase acyltransferase yeast specific (EC 2.3.1.23), encoded by TAZ1.
- ATP + 1D myo Inositol 1 4 5 trisphosphate -> ADP + H + 1D myo Inositol 1 4 5 6 tetrakisphosphate in the nucleus. inositol 1 4 5 triphosphate 6 kinase nucleus (EC 2.7.1.151), encoded by ARG82.
- ATP + 1D myo Inositol 1 4 5 6 tetrakisphosphate -> ADP + H + 1D myo Inositol 1 3 4 5 6 pentakisphosphate in the nucleus. inositol 1 4 5 6 tetrakisphosphate 3 kinase nucleus (EC 2.7.1.151), encoded by ARG82.
- ATP + 1D myo Inositol 1 3 4 5 6 pentakisphosphate -> ADP + H + myo Inositol hexakisphosphate in the nucleus. inositol 1 3 4 5 6 pentakisphosphate 2 kinase nuclear, encoded by IPK1.
- ATP + 1D myo Inositol 1 4 5 trisphosphate -> ADP + H + 1D myo Inositol 1 3 4 5 tetrakisphosphate in the nucleus. inositol 1 4 5 trisphosphate 3 kinase nucleus (EC 2.7.1.127), encoded by ARG82.
- ATP + 1D myo Inositol 1 3 4 5 tetrakisphosphate -> ADP + H + 1D myo Inositol 1 3 4 5 6 pentakisphosphate in the nucleus. inositol 1 3 4 5 triphosphate 6 kinase nucleus, encoded by ARG82.
- D Glucose 6 phosphate -> 1D myo Inositol 1 phosphate in the cytosol. myo Inositol 1 phosphate synthase (EC 5.5.1.4), encoded by INO1.
- H2O + 1D myo Inositol 1 phosphate -> myo Inositol + Phosphate in the cytosol. myo inositol 1 phosphatase (EC 3.1.3.25), encoded by INM1.
- ATP + 0.01 phosphatidyl 1D myo inositol yeast specific -> ADP + H + 0.01 phosphatidyl 1D myo 4 inositol yeast specific in the nucleus. phosphatidylinositol 4 kinase nuclear yeast specifc (EC 2.7.1.67), encoded by PIK1.
- H + 0.01 phosphatidylserine yeast specific -> CO2 + 0.01 phosphatidylethanolamine yeast specific in the Golgi_Apparatus. phosphatidylserine decarboxylase yeast specific Golgi (EC 4.1.1.65), encoded by PSD2.
- H + 0.01 phosphatidylserine yeast specific -> CO2 + 0.01 phosphatidylethanolamine yeast specific in the vacuole. phosphatidylserine decarboxylase yeast specific vacuolar (EC 4.1.1.65), encoded by PSD2.

Genes: AYR1, SLC1, PGS1, PCT1, CKI1, CRD1, CPT1, EPT1, LPP1, DPP1, CDS1, EKI1, GPT2, SCT1, TAZ1, OPI3, IPK1, ARG82, INM1, INO1, ECT1, CHO2, INP52, INP53, SAC1, FAB1, INP54, INP51, PLC1, MSS4, TOR2, VPS34, TOR1, PIK1, STT4, PIS1, PSD2, PSD1, CHO1